Reaction: S-adenosyl-L-homocysteine (MNXM1102167) + H(+) (MNXM1) + Anhydrorhodovibrin (MNXM5620) = S-adenosyl-L-methionine (MNXM1363767) + (3E)-3,4-didehydrorhodopin (MNXM3123)
Mass and charge balanced.

The same reaction in each source database:
- KEGG: 3,4-Dehydrorhodopin + S-Adenosyl-L-methionine <=> Anhydrorhodovibrin + S-Adenosyl-L-homocysteine
- MetaCyc: S-adenosyl-L-methionine + 3,4-didehydrorhodopin => anhydrorhodovibrin + S-adenosyl-L-homocysteine + H+
- ModelSEED: S-Adenosyl-L-methionine + 3,4-Dehydrorhodopin = S-Adenosyl-homocysteine + H+ + Anhydrorhodovibrin

Names: S-adenosyl-L-methionine:demethylspheroidene O-methyltransferase; 3,4-dehydrorhodopin O-methyltransferase; 3,4-didehydrorhodopin O-methyltransferase; R07521; demethylspheroidene O-methyltransferase
EC numbers: 2.1.1; 2.1.1.-; 2.1.1.210 (demethylspheroidene O-methyltransferase)
Source identifiers: KEGG R07521, MetaCyc RXN-11648, ModelSEED rxn07352
MetaNetX MNXR111142
